MET
Type: protein
Organism: Homo sapiens
Identifier: P08581
Protein name: Hepatocyte growth factor receptor

Targets:
1. MET up-regulates Metastasis (phenotype) (indirect). PMID 22035268
2. MET up-regulates Proliferation (phenotype) (indirect). PMID 33905375
3. MET up-regulates GRAP by binding. PMID 8662889
4. MET up-regulates the activity of GRB2 by binding. PMID 22128289
5. MET up-regulates RANBP9 by binding. PMID 12147692
6. MET up-regulates the activity of CAV1 by phosphorylation. PMID 25148256
7. MET up-regulates the activity of GAB1 by phosphorylation at Tyr659, Tyr589, Tyr627, Tyr285. PMID 10734310
8. MET up-regulates the activity of GSK3B by phosphorylation at Tyr56. PMID 30711629
9. MET up-regulates the activity of IQGAP1 by phosphorylation at Tyr1510. PMID 33087447
10. MET up-regulates MET by phosphorylation at Tyr1235, Tyr1234. PMID 8302603
11. MET up-regulates the activity of PARP1 by phosphorylation at Tyr907. PMID 26779812
12. MET up-regulates PTK2 by phosphorylation at Tyr861, Tyr397, Tyr925, Tyr194, Tyr576, Tyr407, Tyr577. PMID 16782899, PMID 20802513
13. MET up-regulates the activity of PTK2B by phosphorylation. PMID 22188814
14. MET up-regulates the activity of STAT3 by phosphorylation. PMID 30143645
15. MET down-regulates GLMN by relocalization. PMID 11571281